Organism: Mus musculus
Source: CORUM 5.0

Subunits:
1. Kcnb1
2. Kcns1

Complex: Kcns1-Kcnb1 complex